Pathway figure: Inhibition of apoptosis mediated by mFas and TRAIL
Paper: Modulation of Apoptosis by Cytotoxic Mediators and Cell-Survival Molecules in Sjögren’s Syndrome. Hideki Nakamura, et al. Int J Mol Sci. 2018 Aug;19(8):2369. PMC6121505, F2
Text mining of the figure suggests these Homo sapiens genes: FADD, PI3, EGF, XIAP

Caption: Inhibition of apoptosis mediated by mFas and TRAIL. The pathway for the induction of mFas-mediated apoptosis consists of death-inducing signaling complex (DISC) formation followed by the assembly of Fas-associated protein with death domain (FADD), and the cleavage of caspases 8 and 3. One of the inhibitory mechanisms of Fas-mediated apoptosis is mediated by epidermal growth factor (EGF) and a downstream PI3K/Akt and NF-κB pathway including the expression of X-chromosome-linked inhibitor of apoptosis (XIAP). Another candidate is sFasL, which is shown to inhibit mFas-mediated apoptosis by combining with mFas. Although pro-apoptotic pathway in SS is similar to general apoptotic pathway, EGF-mediated inhibition of apoptosis might be specific in SS. TNF-related apoptosis-inducing ligand (TRAIL) rapidly induces the apoptosis of cultured salivary gland epithelial cells (SGECs), in which a mitochondrial pathway that includes a release of cytochrome C, the cleavage of caspase 9, and the activation of Apaf-1 after the truncation of Bid is also involved. Bcl-2 family molecules such as Bcl-2 and Bcl-xL are considered to inhibit this mitochondrial pathway by inhibiting cytochrome C release.
